MNXR200332: reaction in the MetaNetX namespace

Reaction: ditrans,octacis-undecaprenyldiphospho-N-acetylmuramoyl-tetrapeptide (B. anthracis) + a [CapD]-(poly-gamma-D-glutamyl)-L-threonine = poly-gamma-D-glutamyl-ditrans,octacis-undecaprenyldiphospho-N-acetylmuramoyl-tetrapeptide (B. anthracis) + a [CapD]-L-threonine
Not balanced or not checked.
Compounds:
- ditrans,octacis-undecaprenyldiphospho-N-acetylmuramoyl-tetrapeptide (B. anthracis) (MNXM1560044; metacycM:CPD-26429), C95H154N9O27P2, charge -3, SMILES CC(=O)N[C@H]1[C@H](O[C@H]2[C@H](O[C@H](C)C(=O)N[C@@H](C)C(=O)N[C@H](CCC(=O)N[C@@H](CCC[C@@H]([NH3+])C(=O)[O-])C(=O)N[C@H](C)C(=O)N[C@H](C)C(=O)[O-])C(N)=O)[C@@H](NC(C)=O)[C@@H](OP(=O)([O-])OP(=O)([O-])OC/C=C(/C)CC/C=C(/C)CC/C=C(/C)CC/C=C(/C)CC/C=C(/C)CC/C=C(/C)CC/C=C(/C)CC/C=C(/C)CC/C=C(\C)CC/C=C(\C)CCC=C(C)C)O[C@@H]2CO)O[C@H](CO)[C@@H](O)[C@@H]1O
- a [CapD]-(poly-gamma-D-glutamyl)-L-threonine (MNXM1563057; metacycM:Poly-Gamma-D-Glutamyl-CapD), C14H17N2O8*3, charge -2, SMILES [*]N[C@H](C([*])=O)[C@@H](C)OC(=O)CC[C@@H](NC(=O)CCC([*])C(=O)[O-])C(=O)[O-]
- poly-gamma-D-glutamyl-ditrans,octacis-undecaprenyldiphospho-N-acetylmuramoyl-tetrapeptide (B. anthracis) (MNXM1562779; metacycM:CPD-26430), C105H163N10O33P2*, charge -6, SMILES [*]C(CCC(=O)N[C@H](CCC(=O)N[C@H](CCC[C@H](NC(=O)CC[C@@H](NC(=O)[C@H](C)NC(=O)[C@@H](C)O[C@@H]1[C@@H](NC(C)=O)[C@@H](OP(=O)([O-])OP(=O)([O-])OC/C=C(/C)CC/C=C(/C)CC/C=C(/C)CC/C=C(/C)CC/C=C(/C)CC/C=C(/C)CC/C=C(/C)CC/C=C(/C)CC/C=C(\C)CC/C=C(\C)CCC=C(C)C)O[C@H](CO)[C@H]1O[C@@H]1O[C@H](CO)[C@@H](O)[C@H](O)[C@H]1NC(C)=O)C(N)=O)C(=O)N[C@H](C)C(=O)N[C@H](C)C(=O)[O-])C(=O)[O-])C(=O)[O-])C(=O)[O-]
- a [CapD]-L-threonine (MNXM1562787; metacycM:CapD-threonine), C4H7NO2*2, charge 0, SMILES [*]N[C@H](C([*])=O)[C@@H](C)O

The same reaction in each source database:
- MetaCyc RXN-23853: a [CapD]-(poly-gamma-D-glutamyl)-L-threonine + ditrans,octacis-undecaprenyldiphospho-N-acetylmuramoyl-tetrapeptide (B. anthracis) => poly-gamma-D-glutamyl-ditrans,octacis-undecaprenyldiphospho-N-acetylmuramoyl-tetrapeptide (B. anthracis) + a [CapD]-L-threonine + H+
